Pathway figure: Mechanism and effect of stress granule formation in cancer and its potential roles in breast cancer therapy
Paper: Mechanism and effect of stress granule formation in cancer and its potential roles in breast cancer therapy. Taobo Hu, et al. Genes Dis. 2022 May;9(3):659-667. PMC9243343, F2
Automatic matches of the figure's words to Homo sapiens gene names (unchecked): MTOR, ROCK1, G3BP1, USP10, RACK1

Caption: Anti-apoptosis mechanism of SGs. Various apoptosis-promoting proteins can be recruited into SGs (represented by the orange circle) including ROCK1 and RACK1 of the JNK pathway, Raptor and Astrin in the mTORC1 pathway and the G3BP1 and USP10 in ROS production pathway which are represented by the dotted line. The solid lines represent a promoting or contributing effects.
